Targeting autophagy as a therapeutic strategy against pancreatic cancer
Targeting autophagy as a therapeutic strategy against pancreatic cancer. Keisuke Yamamoto, et al. J Gastroenterol. 2022;57(9):603-618. PMC9392712, F4

Autophagy in non-cancer cells supports unique metabolic properties in PDAC. In response to stimuli from PDAC cells, PSCs become activated and secrete alanine in an autophagy-dependent manner. This PSC-derived alanine is taken up by PDAC cells and used to fuel the TCA cycle and biosynthesis of free fatty acids (FFAs)(red), allowing PDAC cells to use glucose and glutamine primarily to generate nucleic acids [](blue) and NADPH for redox control [](green). Ac-CoA acetyl-CoA, Ala alanine, aKG α-ketoglutarate, Asp aspartate, Cit citrate, GLUD1 glutamate dehydrogenase 1, GLS glutaminase, GLUT1/3 glucose transporter 1/3, GOT1/2 aspartate aminotransferase ½, GPT1/2 alanine aminotransferase ½, HBP hexosamine biosynthesis pathway, HK1/2 hexokinase ½, LDHA lactate dehydrogenase A, MDH1 malate dehydrogenase 1, ME1 malic enzyme 1, Mal malate, Non-ox PPP oxidative branch of pentose phosphate pathway, OAA oxaloacetic acid, ox-PPP oxidative branch of pentose phosphate pathway, PFK1 phosphofructokinase 1, Pyr pyruvate, RPE ribulose-phosphate 3-epimerase, RPIA ribose-5-phosphate isomerase, SLC1A5 solute carrier family 1 member 5, TCA tricarboxylic acid, UDP-GlcNAc uridine diphosphate N-acetylglucosamine

Text mining of the figure suggests these Homo sapiens genes: HK2, HK1, RPIA, RPE, GOT1, MDH1, MAL, ME1, SLC1A5, GOT2, CIT, GLS, SLC38A2, GPT2, PSC
